Mycotoxin biosynthesis in Fusarium sp

Class: Mycotoxin biosynthesis

Member: Methyltransferase LUC1, gene LUC1, UniProt A0A6J4B4P7, EC 2.1.1.-
  Cofactors: Mg(2+)
  Function: Methyltransferase; part of the gene cluster that mediates the biosynthesis of the mycotoxin lucilactaene and the lucilactaene-related compound NG-391 that act as cell cycle inhibitors with potent growth inhibitory activity against malarial parasites, moderate growth inhibitory activity against cancer cells, and no activity against bacteria and fungi (PubMed:32043422, PubMed:35484225). LUC1 performs the last step of the pathway and methylates the hydroxyl group of demethyllucilactaene at C-21 to yeald lucilactaene (PubMed:32043422). The pathway begins with the hybrid PKS-NRPS synthetase LUC5 which is responsible for the condensation of one acetyl-coenzyme A (CoA) unit with six malonyl-CoA units and the amide linkage of the arising heptaketide and homoserine, subsequently releasing the first intermediate prelucilactaene B. Both the cytochrome P450 monooxygenase LUC2 and the hydrolase LUC6 function in parallel in modification of prelucilactaene B. LUC6 may catalyze the 2-pyrrolidone ring formation to form prelucilactaene C from prelucilactaene B, followed by C-15 hydroxylation by the same enzyme to give prelucilactaene D, which is then converted to prelucilactaene E by epoxidation, and finally to prelucilactaene F by cyclization. Prelucilactane D, prelucilactaene E, and prelucilactaene F can be converted to dihydrolucilactaene, NG391, and lucilactaene, respectively, via C-20 methyl group hydroxylation by the cytochrome P450 monooxygenase LUC2. However, LUC2, unlike FUS8 in fusarin C biosynthesis, is not enough for the full oxidation of the C-20 methyl group into carboxylic acid, which is a prerequisite for the final methylation step. The aldehyde dehydrogenase LUC3 is involved in the biosynthesis by further oxidation of the C-20 alcoholic analog prelucilactaene G into a carboxylic derivative. This unidentified carboxylic derivative may be converted to demethyllucilactaene. As the last step, the methyltransferase LUC1 methylates the hydroxyl group at C-21 of demethyllucilactaene to generate lucilactaene (Probable).
  Evidence for the pathway: experimental (PMID:32043422)
Member: Cytochrome P450 monooxygenase LUC2, gene LUC2, UniProt A0A6J4BC30, EC 1.-.-.-
  Cofactors: heme
  Location: Membrane; Single-pass membrane protein
  Function: Cytochrome P450 monooxygenase; part of the gene cluster that mediates the biosynthesis of the mycotoxin lucilactaene and the lucilactaene-related compound NG-391 that act as cell cycle inhibitors with potent growth inhibitory activity against malarial parasites, moderate growth inhibitory activity against cancer cells, and no activity against bacteria and fungi (PubMed:32043422, PubMed:35484225). Within the pathway, LUC2 performs C-20 methyl group hydroxylation of several intermediates (PubMed:35484225). LUC2 does not perform the full oxidation of the C-20 methyl group into carboxylic acid, which is a prerequisite for the final methylation step (PubMed:35484225). The pathway begins with the hybrid PKS-NRPS synthetase LUC5 which is responsible for the condensation of one acetyl-coenzyme A (CoA) unit with six malonyl-CoA units and the amide linkage of the arising heptaketide and homoserine, subsequently releasing the first intermediate prelucilactaene B. Both the cytochrome P450 monooxygenase LUC2 and the hydrolase LUC6 function in parallel in modification of prelucilactaene B. LUC6 may catalyze the 2-pyrrolidone ring formation to form prelucilactaene C from prelucilactaene B, followed by C-15 hydroxylation by the same enzyme to give prelucilactaene D, which is then converted to prelucilactaene E by epoxidation, and finally to prelucilactaene F by cyclization. Prelucilactane D, prelucilactaene E, and prelucilactaene F can be converted to dihydrolucilactaene, NG391, and lucilactaene, respectively, via C-20 methyl group hydroxylation by the cytochrome P450 monooxygenase LUC2. However, LUC2, unlike FUS8 in fusarin C biosynthesis, is not enough for the full oxidation of the C-20 methyl group into carboxylic acid, which is a prerequisite for the final methylation step. The aldehyde dehydrogenase LUC3 is involved in the biosynthesis by further oxidation of the C-20 alcoholic analog prelucilactaene G into a carboxylic derivative. This unidentified carboxylic derivative may be converted to demethyllucilactaene. As the last step, the methyltransferase LUC1 methylates the hydroxyl group at C-21 of demethyllucilactaene to generate lucilactaene (Probable).
  Evidence for the pathway: experimental (PMID:35484225)
Member: Aldehyde dehydrogenase LUC3, gene LUC3, UniProt A0A6J4B898, EC 1.2.1.3
  an aldehyde + NAD(+) + H2O = a carboxylate + NADH + 2 H(+) [RHEA:16185]
  Evidence for the pathway: experimental (PMID:35484225)
Member: Hybrid PKS-NRPS synthetase LUC5, gene LUC5, UniProt A0A6J4B487, EC 2.3.1.-, 6.3.2.-
  Function: Hybrid PKS-NRPS synthetase; part of the gene cluster that mediates the biosynthesis of the mycotoxin lucilactaene and the lucilactaene-related compound NG-391 that act as cell cycle inhibitors with potent growth inhibitory activity against malarial parasites, moderate growth inhibitory activity against cancer cells, and no activity against bacteria and fungi (PubMed:32043422, PubMed:35484225). The hybrid PKS-NRPS synthetase LUC5 is responsible for the condensation of one acetyl-coenzyme A (CoA) unit with six malonyl-CoA units and the amide linkage of the arising heptaketide and homoserine, subsequently releasing the first intermediate prelucilactaene B, as an alcohol with an open ring structure (PubMed:32043422). Lucilactaene and NG-391 lack the 7-methyl group present in fusarins which is inserted in fusarins by the C-methyltransferase (CMeT) domain of the fusarin synthetase FUS1, suggesting that the CMet domain of LUC5 does not methylate this position (PubMed:32043422). Within the pathway, both the cytochrome P450 monooxygenase LUC2 and the hydrolase LUC6 function in parallel in modification of prelucilactaene B. LUC6 may catalyze the 2-pyrrolidone ring formation to form prelucilactaene C from prelucilactaene B, followed by C-15 hydroxylation by the same enzyme to give prelucilactaene D, which is then converted to prelucilactaene E by epoxidation, and finally to prelucilactaene F by cyclization. Prelucilactane D, prelucilactaene E, and prelucilactaene F can be converted to dihydrolucilactaene, NG391, and lucilactaene, respectively, via C-20 methyl group hydroxylation by the cytochrome P450 monooxygenase LUC2. However, LUC2, unlike FUS8 in fusarin C biosynthesis, is not enough for the full oxidation of the C-20 methyl group into carboxylic acid, which is a prerequisite for the final methylation step. The aldehyde dehydrogenase LUC3 is involved in the biosynthesis by further oxidation of the C-20 alcoholic analog prelucilactaene G into a carboxylic derivative. This unidentified carboxylic derivative may be converted to demethyllucilactaene. As the last step, the methyltransferase LUC1 methylates the hydroxyl group at C-21 of demethyllucilactaene to generate lucilactaene (Probable).
  Evidence for the pathway: experimental (PMID:32043422, PMID:35484225)
Member: Hydrolase LUC6, gene LUC6, UniProt A0A6J4B4M6, EC 3.7.1.-
  Function: Hydrolase; part of the gene cluster that mediates the biosynthesis of the mycotoxin lucilactaene and the lucilactaene-related compound NG-391 that act as cell cycle inhibitors with potent growth inhibitory activity against malarial parasites, moderate growth inhibitory activity against cancer cells, and no activity against bacteria and fungi (PubMed:32043422, PubMed:35484225). Within the pathway, LUC6 may catalyze the 2-pyrrolidone ring formation to form prelucilactaene C from prelucilactaene B, followed by C-15 hydroxylation by the same enzyme to give prelucilactaene D, epoxydation to yield prelucilactaene E, and finally cyclization to yield prelucilactaene F (Probable). The pathway begins with the hybrid PKS-NRPS synthetase LUC5 which is responsible for the condensation of one acetyl-coenzyme A (CoA) unit with six malonyl-CoA units and the amide linkage of the arising heptaketide and homoserine, subsequently releasing the first intermediate prelucilactaene B. Both the cytochrome P450 monooxygenase LUC2 and the hydrolase LUC6 function in parallel in modification of prelucilactaene B. LUC6 may catalyze the 2-pyrrolidone ring formation to form prelucilactaene C from prelucilactaene B, followed by C-15 hydroxylation by the same enzyme to give prelucilactaene D, which is then converted to prelucilactaene E by epoxidation, and finally to prelucilactaene F by cyclization. Prelucilactane D, prelucilactaene E, and prelucilactaene F can be converted to dihydrolucilactaene, NG391, and lucilactaene, respectively, via C-20 methyl group hydroxylation by the cytochrome P450 monooxygenase LUC2. However, LUC2, unlike FUS8 in fusarin C biosynthesis, is not enough for the full oxidation of the C-20 methyl group into carboxylic acid, which is a prerequisite for the final methylation step. The aldehyde dehydrogenase LUC3 is involved in the biosynthesis by further oxidation of the C-20 alcoholic analog prelucilactaene G into a carboxylic derivative. This unidentified carboxylic derivative may be converted to demethyllucilactaene. As the last step, the methyltransferase LUC1 methylates the hydroxyl group at C-21 of demethyllucilactaene to generate lucilactaene (Probable).
  Evidence for the pathway: curator inference (PMID:35484225)
Member: Cytochrome P450 monooxygenase g430, gene g430, UniProt A0A6S6AA17, EC 1.-.-.-
  Cofactors: heme
  Location: Membrane; Single-pass membrane protein
  Function: Cytochrome P450 monooxygenase; part of the gene cluster that mediates the biosynthesis of 1233A, a natural compound known as an inhibitor of HMG-CoA synthase in the mevalonate pathway and with antibacterial and antifungal activities (PubMed:32139880). The highly reducing polyketide synthase g433 is responsible for the 1233A backbone biosynthesis and the cytochrome P450 monooxygenase g430 catalyzes oxidation of the backbone (Probable).
  Evidence for the pathway: experimental (PMID:32139880)
Member: Highly reducing polyketide synthase g433, gene g433, UniProt A0A6S5ZY48, EC 2.3.1.-
  Function: Highly reducing polyketide synthase; part of the gene cluster that mediates the biosynthesis of 1233A, a natural compound known as an inhibitor of HMG-CoA synthase in the mevalonate pathway and with antibacterial and antifungal activities (PubMed:32139880). The highly reducing polyketide synthase g433 gene is responsible for the 1233A backbone biosynthesis and the cytochrome P450 monooxygenase g430 catalyzes oxidation of the backbone (Probable).
  Evidence for the pathway: experimental (PMID:32139880)
